hydrogen acetylphosphonate (cpd46126) in ModelSEED biochemistry

formula C2H3O4P, charge -2, mass 123.025; SMILES CC(=O)P(=O)([O-])[O-]; InChIKey TYVWLCJTWHVKRD-UHFFFAOYSA-L

MetaCyc CPD-22776

Formed in:
- H2O + 1-amino-2-phosphorylethylphosphonate => Phosphate + NH3 + H+ + hydrogen acetylphosphonate (rxn58508)
- H2O + hydrogen ethanimidoylphosphonate <=> NH3 + H+ + hydrogen acetylphosphonate (rxn58739)
Consumed in:
- L-Alanine + hydrogen acetylphosphonate => Pyruvate + [(S)-1-aminoethyl]phosphonate (rxn59829)